SNF8 (SNF8 subunit of ESCRT-II)
Homo sapiens, CollecTRI2

Regulator class: other regulator or complex
Content: signed links from curated resources and from text mining of abstracts (ExTRI2); counts in brackets are statements of an increase or a decrease

Activated targets (1):
- RILP (Rab interacting lysosomal protein): GOA; PMID 22978549
